2022 WHO Classification of Adrenal Cortical Tumors
Overview of the 2022 WHO Classification of Adrenal Cortical Tumors. Ozgur Mete, et al. Endocr Pathol. 2022;33(1):155-196. PMC8920443, F37

Main molecular aberrations in aldosterone- and cortisol-producing adrenal cortical adenoma. Left: Mutations in various genes encoding membrane-bound ion channels underlie the development of aldosterone-producing adenoma. Mutations confer an increased passage of cations into the cytosol (KCNJ5, CACNA1D/1H) alternatively inhibit the leakage of cations out of the cell (ATP1A1, ATP2B3). In either way, depolarization follows, which in turn stimulate cellular proliferation as well as aldosterone synthase expression. Right: Various genetic aberrancies in the protein kinase A (PKA) pathway (gain-of-function mutations in GNAS or PRKACA or deleterious PRKAR1A and phosphodiesterase (PDE) family mutations) will activate the pathway and stimulate proliferation and cortisol synthesis. + , activating mutations; -, deleterious mutations. Created with BioRender.com

Candidate Homo sapiens genes, from OCR of the figure and alias matching: KCNJ5, ATP1A1, CACNA1H, CACNA1D, ATP2B3, MC2R
